Kappa opioid receptors internalization is protective against oxygen-glucose deprivation through Beta-arrestin activation and Akt-mediated signaling pathway
Kappa opioid receptors internalization is protective against oxygen-glucose deprivation through β-arrestin activation and Akt-mediated signaling pathway. Jihong Xu, et al. Neurochem Int. ;137:104748-104748. PMC7321825, F9

Effects of hypoxia and receptor agonists on different KOR pathways. SA has no selectivity on either the G protein pathway or β-arrestin pathway. RB-64 has strong selectivity in the signal G protein pathway. Only β-arrestin pathway can induce KOR internalization. SA protects hypoxia-induced cell injury through KOR activation and internalization. KOR internalization inhibited autophagy by Akt phosphorylation. OGD, oxygen-glucose deprivation; SA, salvinorin A; RB-64, 22-thiocyanatosalvinorin A.
